GFI1B (growth factor independent 1B transcription repressor)
Signalling relations curated in SPIKE. Organism: Homo sapiens.

- Downstream: GFI1B inhibits (-) CDKN1A by transcription regulation [McGhee 2003, PMID 12874834]
- Interacts with: DNAJA3 (IP) [PMID 16713569]; DTNA (IP) [PMID 16713569]; KIF17 (IP) [PMID 16713569]; TSPYL2 (IP) [PMID 16713569]; TLE5 (IP) [PMID 16713569]; TRIP6 (IP) [PMID 16713569]; CENPB (IP) [PMID 16713569]; TRAF1 (IP) [PMID 16713569]; TMF1 (IP) [PMID 16713569]; NELL2 (IP) [PMID 16713569]; NELL1 (IP) [PMID 16713569]; MYH14 (IP) [PMID 16713569]; RNF31 (IP) [PMID 16713569]; NOTCH1 (IP) [PMID 16713569]; PDZD4 (IP) [PMID 16713569]; TAF1 (IP) [PMID 16713569]; ACTN1 (IP) [PMID 16713569]; USHBP1 (IP) [PMID 16713569]; DZANK1 (IP) [PMID 16713569]; RCHY1 (IP) [PMID 16713569]; ANKS3 (Y2H) [PMID 16713569, 17145710]; MON1A (IP) [PMID 16713569]; LZTS2 (IP) [PMID 16713569]; RAB11FIP4 (IP) [PMID 16713569]; BEND5 (Y2H) [PMID 16713569]
- Interacts with: BECN1 (IP) [PMID 16713569]; VSNL1 (IP) [PMID 16713569]; CCDC85B (Y2H) [PMID 16713569, 17145710]; MID2 (IP) [PMID 16713569]; BABAM2 (IP) [PMID 16713569]; HDAC1 (IP) [PMID 12874834]; HDAC2 (IP) [PMID 12874834]; GRN (IP) [PMID 16713569]; BRCA1 (IP) [PMID 16713569]; ATXN2 (IP) [PMID 16713569]; IFFO1 (Y2H) [PMID 16713569]; IRF9 (Y2H) [PMID 16713569, 17145710]; RUNDC3A (Y2H) [PMID 16713569]; CCDC136 (Y2H) [PMID 16713569]; NSMF (IP) [PMID 16713569]; AGRN (IP) [PMID 16713569]; POLR1H (IP) [PMID 16713569]; TXNDC11 (IP) [PMID 16713569]; COPS5 (IP) [PMID 16713569]; AJUBA (IP) [PMID 16713569]; CPAP (IP) [PMID 16713569]; TNS2 (IP) [PMID 16713569]; RINT1 (Y2H) [PMID 16713569, 17145710]; HNRNPK (IP) [PMID 16713569]; LTBP4 (IP) [PMID 16713569]
- Interacts with: HSPG2 (IP) [PMID 16713569]; PSMA3 (IP) [PMID 16713569]; GRIP2 (IP) [PMID 16713569]; EFEMP1 (IP) [PMID 16713569]; TRIM27 (IP) [PMID 16713569]; JAG2 (IP) [PMID 16713569]; EGLN1 (Y2H) [PMID 16713569]; LAMB1 (IP) [PMID 16713569]; HECW1 (IP) [PMID 16713569]; PDLIM5 (IP) [PMID 16713569]; HDAC3 (IP) [PMID 12874834]; MEGF6 (Y2H) [PMID 16713569, 17145710]; MEGF8 (Y2H) [PMID 16713569, 17145710]; KALRN (IP) [PMID 16713569]; EFEMP2 (IP) [PMID 16713569]; FBLN5 (IP) [PMID 16713569]; HGS (IP) [PMID 16713569]; BEGAIN (Y2H) [PMID 16713569]; PICK1 (IP) [PMID 16713569]; PDE4DIP (IP) [PMID 16713569]; MATR3 (IP) [PMID 16713569]; PHC2 (IP) [PMID 16713569]; GPAT4 (Y2H) [PMID 16713569, 17145710]; EGFL7 (IP) [PMID 16713569]; FBLN1 (IP) [PMID 16713569]
- Interacts with: ZNRF3 (Y2H) [PMID 16713569]